Relations of Homo sapiens MIR302F in Comparative Toxicogenomics Database, through Pathway Commons

MIR302F is affected by Carbon [PMID 26068961].